PUT2 (SGD:S000001079)
Organism: Saccharomyces cerevisiae S288C
Type: Gene Ontology causal activity model

Annotated activities:
- PUT2 has L-glutamate gamma-semialdehyde dehydrogenase (NAD+) activity [mutant phenotype: PMID 387737]
- PUT2 acts in L-proline catabolic process [mutant phenotype: PMID 387737]
- PUT2 acts in L-glutamate biosynthetic process [direct assay: PMID 4145181]
Other statements:
- L-glutamate gamma-semialdehyde dehydrogenase (NAD+) activity
- PUT2 (located in mitochondrial matrix) [direct assay: PMID 3025596]
- PUT2 (located in mitochondrion) [high throughput direct assay: PMID 24769239]